Reaction: CMP-N-acetyl-beta-neuraminate (MNXM1103953) + 2 Ferrocytochrome b5 (MNXM726619) + O2 (MNXM735438) = CMP-N-glycoloyl-beta-neuraminate (MNXM1104124) + 2 Ferricytochrome b5 (MNXM726600) + H2O (WATER)
Not balanced or not checked.
Compounds:
- CMP-N-acetyl-beta-neuraminate (MNXM1103953; chebi:57812), C20H29N4O16P, charge -2, SMILES CC(=O)N[C@H]1[C@H]([C@H](O)[C@H](O)CO)O[C@](OP(=O)([O-])OC[C@H]2O[C@@H](N3C=CC(N)=NC3=O)[C@H](O)[C@@H]2O)(C(=O)[O-])C[C@@H]1O
- Ferrocytochrome b5 (MNXM726619; seedM:cpd11797)
- O2 (MNXM735438; chebi:15379), O2, charge 0, SMILES O=O
- CMP-N-glycoloyl-beta-neuraminate (MNXM1104124; chebi:58376), C20H29N4O17P, charge -2, SMILES NC1=NC(=O)N([C@@H]2O[C@H](COP(=O)([O-])O[C@@]3(C(=O)[O-])C[C@H](O)[C@@H](NC(=O)CO)[C@H]([C@H](O)[C@H](O)CO)O3)[C@@H](O)[C@H]2O)C=C1
- Ferricytochrome b5 (MNXM726600; seedM:cpd11795)
- H2O (WATER; mnx:WATER), H2O, charge 0, SMILES [H]O[H]

The same reaction in each source database:
- ModelSEED: O2 + 2 H+ + CMP-N-acetylneuraminate + 2 Ferrocytochrome b5 = H2O + CMP-NeuNGc + 2 Ferricytochrome b5

Names: CMP-N-acetylneuraminate,ferrocytochrome-b5:oxygen oxidoreductase (N-acetyl-hydroxylating); CMP-N-acetylneuraminate,ferrocytochrome-b5:oxygen oxidoreductase; R01115; CMP-N-acetylneuraminate monooxygenase
EC numbers: 1.14.18.2 (CMP-N-acetylneuraminate monooxygenase)
Source identifiers: ModelSEED rxn05930
MetaNetX MNXR147161
